CILK1 (Homo sapiens): relations recorded in Comparative Toxicogenomics Database
This database curates links between chemicals and genes. Its gene-to-gene pairs are inferred by rule, often only because both genes are linked to the same chemical, so the cited papers may not show a direct effect.

CILK1 is affected by 17beta-hydroxy-17-methylestra-4,9,11-trien-3-one [PMID 17010196]; 2,2',5,5'-tetrachlorobiphenyl [PMID 36804509]; 3-methylcholanthrene [PMID 20348232]; Arsenic Trioxide [PMID 27829220]; Delta(9)-tetrahydrocannabinol [PMID 29691375]; FR900359 [PMID 37730182]; Lactic Acid [PMID 30851411]; aflatoxin B1 [PMID 27153756]; all-trans-retinoic acid [PMID 33167477]; atrazine [PMID 22378314]; bortezomib [PMID 20977926]; cadmium atom [PMID 35301059]; cisplatin [PMID 27392435, 27594783]; cobalt dichloride [PMID 19320972]; cyclosporin A [PMID 25562108]; doxorubicin [PMID 29803840]; ethyl methanesulfonate [PMID 23649840]; formaldehyde [PMID 23649840]; methyl methanesulfonate [PMID 23649840]; paracetamol [PMID 21420995, 22230336]; silicon dioxide [PMID 25351596, 25895662]; temozolomide [PMID 31758290]; valproic acid [PMID 29154799].
CILK1 is in a complex with AHR.